Curated chemical-gene interactions, Comparative Toxicogenomics Database (part 2 of 11)
Organism: Homo sapiens

- [[Gasoline co-treated with the compound] results in increased abundance of [Particulate Matter co-treated with Polycyclic Aromatic Hydrocarbons]] which results in increased expression of ASS1 mRNA (PMID 29432896)
- [[Gasoline co-treated with the compound] results in increased abundance of [Particulate Matter co-treated with Polycyclic Aromatic Hydrocarbons]] which results in increased expression of ATF4 mRNA (PMID 29432896)
- Resveratrol inhibits the reaction [the compound results in increased expression of ATF4 protein] (PMID 24224909)
- AICA ribonucleotide inhibits the reaction [the compound results in decreased expression of ATG5 protein] (PMID 24582693)
- ATG5 protein results in decreased susceptibility to the compound (PMID 24582693)
- pterostilbene inhibits the reaction [the compound results in decreased expression of ATG5 protein] (PMID 34405320)
- SESN2 protein promotes the reaction [pterostilbene inhibits the reaction [the compound results in decreased expression of ATG5 protein]] (PMID 34405320)
- ATG7 protein promotes the reaction [pterostilbene inhibits the reaction [the compound results in increased expression of CCN1 protein]] (PMID 34405320)
- [[Gasoline co-treated with the compound] results in increased abundance of [Particulate Matter co-treated with Polycyclic Aromatic Hydrocarbons]] which results in decreased expression of ATP1B1 mRNA (PMID 29432896)
- [[Gasoline co-treated with the compound] results in increased abundance of [Particulate Matter co-treated with Polycyclic Aromatic Hydrocarbons]] which results in decreased expression of ATP5PD mRNA (PMID 29432896)
- [[Gasoline co-treated with the compound] results in increased abundance of [Particulate Matter co-treated with Polycyclic Aromatic Hydrocarbons]] which results in increased expression of ATP6V0B mRNA (PMID 29432896)
- [the compound co-treated with Folic Acid] results in increased expression of ATXN1 mRNA (PMID 23378141)
- [[Gasoline co-treated with the compound] results in increased abundance of [Particulate Matter co-treated with Polycyclic Aromatic Hydrocarbons]] which results in increased expression of BAIAP2 mRNA (PMID 29432896)
- the compound inhibits the reaction [[cupric chloride co-treated with di(2-picolyl)amine-3(bromoacetyl)coumarin] results in increased expression of BAX protein] (PMID 29803612)
- IGF1 protein inhibits the reaction [the compound results in increased expression of BAX mRNA] (PMID 31226463)
- Resveratrol inhibits the reaction [the compound results in increased expression of BAX protein] (PMID 24224909)
- rhoifolin inhibits the reaction [the compound results in increased expression of BAX mRNA] (PMID 35685625)
- Silybin inhibits the reaction [the compound results in increased expression of BAX protein] (PMID 35158046)
- 4-benzyl-2-methyl-1,2,4-thiadiazolidine-3,5-dione inhibits the reaction [the compound results in decreased expression of BCL2 mRNA] (PMID 21878650)
- the compound inhibits the reaction [FOXO3 protein results in increased expression of BCL2 mRNA] (PMID 26470730)
- the compound inhibits the reaction [FOXO3 protein results in increased expression of BCL2 protein] (PMID 26470730)
- the compound promotes the reaction [FOXO3 protein binds to BCL2 promoter] (PMID 26470730)
- [the compound results in increased phosphorylation of FOXO3 protein] which results in decreased expression of BCL2 mRNA (PMID 26470730)
- [the compound results in increased phosphorylation of FOXO3 protein] which results in decreased expression of BCL2 protein (PMID 26470730)
- IGF1 protein inhibits the reaction [the compound results in decreased expression of BCL2 mRNA] (PMID 31226463)
- Lithium inhibits the reaction [the compound results in decreased expression of BCL2 mRNA] (PMID 21878650)
- rhoifolin inhibits the reaction [the compound results in decreased expression of BCL2 mRNA] (PMID 35685625)
- Silybin inhibits the reaction [the compound results in decreased expression of BCL2 protein] (PMID 35158046)
- Sirolimus promotes the reaction [the compound results in increased expression of BCL2 protein] (PMID 21410490)
- Wortmannin inhibits the reaction [the compound results in increased expression of BCL2 protein] (PMID 21410490)
- [the compound co-treated with FOXO3 protein] results in increased expression of BCL2L11 mRNA (PMID 26470730)
- the compound promotes the reaction [FOXO3 protein binds to BCL2L11 promoter] (PMID 26470730)
- the compound promotes the reaction [FOXO3 protein modified form binds to BCL2L11 gene] (PMID 26470730)
- [the compound results in increased phosphorylation of FOXO3 protein] promotes the reaction [FOXO3 protein modified form binds to BCL2L11 gene] (PMID 26470730)
- [[Gasoline co-treated with the compound] results in increased abundance of [Particulate Matter co-treated with Polycyclic Aromatic Hydrocarbons]] which results in decreased expression of BCL6 mRNA (PMID 29432896)
- BECN1 protein promotes the reaction [pterostilbene inhibits the reaction [the compound results in increased expression of CCN1 protein]] (PMID 34405320)
- pterostilbene inhibits the reaction [the compound results in decreased expression of BECN1 protein] (PMID 34405320)
- SESN2 protein promotes the reaction [pterostilbene inhibits the reaction [the compound results in decreased expression of BECN1 protein]] (PMID 34405320)
- Sirolimus inhibits the reaction [the compound results in increased degradation of BECN1 protein] (PMID 21410490)
- Wortmannin promotes the reaction [the compound results in increased degradation of BECN1 protein] (PMID 21410490)
- [the compound co-treated with Folic Acid] results in decreased expression of BEX1 mRNA (PMID 23378141)
- [[Gasoline co-treated with the compound] results in increased abundance of [Particulate Matter co-treated with Polycyclic Aromatic Hydrocarbons]] which results in decreased expression of BEX1 mRNA (PMID 29432896)
- [[Gasoline co-treated with the compound] results in increased abundance of [Particulate Matter co-treated with Polycyclic Aromatic Hydrocarbons]] which results in decreased expression of BGN mRNA (PMID 29432896)
- [the compound co-treated with Folic Acid] results in increased expression of BHLHE40 mRNA (PMID 23378141)
- [[Gasoline co-treated with the compound] results in increased abundance of [Particulate Matter co-treated with Polycyclic Aromatic Hydrocarbons]] which results in decreased expression of BHLHE40 mRNA (PMID 29432896)
- [the compound co-treated with Folic Acid] results in increased expression of BHLHE41 mRNA (PMID 23378141)
- [[Gasoline co-treated with the compound] results in increased abundance of [Particulate Matter co-treated with Polycyclic Aromatic Hydrocarbons]] which results in decreased expression of BICC1 mRNA (PMID 29432896)
- [[Gasoline co-treated with the compound] results in increased abundance of [Particulate Matter co-treated with Polycyclic Aromatic Hydrocarbons]] which results in increased expression of BIK mRNA (PMID 29432896)
- the compound inhibits the reaction [FOXO3 protein results in increased expression of BIRC2 mRNA] (PMID 26470730)
- the compound inhibits the reaction [FOXO3 protein results in increased expression of BIRC3 mRNA] (PMID 26470730)
- [the compound co-treated with Benzo(a)pyrene] results in increased expression of BLVRA mRNA (PMID 35412187)
- [[Gasoline co-treated with the compound] results in increased abundance of [Particulate Matter co-treated with Polycyclic Aromatic Hydrocarbons]] which results in decreased expression of BMI1 mRNA (PMID 29432896)
- BMP6 protein inhibits the reaction [the compound results in decreased expression of HAMP mRNA] (PMID 24746831)
- BMP6 protein inhibits the reaction [the compound results in decreased expression of SMAD4 mRNA] (PMID 24746831)
- [[Gasoline co-treated with the compound] results in increased abundance of [Particulate Matter co-treated with Polycyclic Aromatic Hydrocarbons]] which results in increased expression of BNC1 mRNA (PMID 29432896)
- [[Gasoline co-treated with the compound] results in increased abundance of [Particulate Matter co-treated with Polycyclic Aromatic Hydrocarbons]] which results in decreased expression of BNIP3 mRNA (PMID 29432896)
- the compound inhibits the reaction [FOXO3 protein results in increased expression of BNIP3L mRNA] (PMID 26470730)
- [[Gasoline co-treated with the compound] results in increased abundance of [Particulate Matter co-treated with Polycyclic Aromatic Hydrocarbons]] which results in decreased expression of BNIP3L mRNA (PMID 29432896)
- [[Gasoline co-treated with the compound] results in increased abundance of [Particulate Matter co-treated with Polycyclic Aromatic Hydrocarbons]] which results in decreased expression of BOLA3 mRNA (PMID 29432896)
- Betaine inhibits the reaction [the compound results in increased expression of BRF1 mRNA] (PMID 32418914)
- Betaine inhibits the reaction [the compound results in increased expression of BRF1 protein] (PMID 32418914)
- RUNX2 promotes the reaction [the compound results in increased expression of BRF1 mRNA] (PMID 32198086)
- RUNX2 promotes the reaction [the compound results in increased expression of BRF1 protein] (PMID 32198086)
- [[Gasoline co-treated with the compound] results in increased abundance of [Particulate Matter co-treated with Polycyclic Aromatic Hydrocarbons]] which results in increased expression of BUD23 mRNA (PMID 29432896)
- [[Gasoline co-treated with the compound] results in increased abundance of [Particulate Matter co-treated with Polycyclic Aromatic Hydrocarbons]] which results in increased expression of C12ORF57 mRNA (PMID 29432896)
- [[Gasoline co-treated with the compound] results in increased abundance of [Particulate Matter co-treated with Polycyclic Aromatic Hydrocarbons]] which results in increased expression of C19ORF48P mRNA (PMID 29432896)
- [[Gasoline co-treated with the compound] results in increased abundance of [Particulate Matter co-treated with Polycyclic Aromatic Hydrocarbons]] which results in increased expression of C1ORF116 mRNA (PMID 29432896)
- [[Gasoline co-treated with the compound] results in increased abundance of [Particulate Matter co-treated with Polycyclic Aromatic Hydrocarbons]] which results in decreased expression of CA9 mRNA (PMID 29432896)
- [[Gasoline co-treated with the compound] results in increased abundance of [Particulate Matter co-treated with Polycyclic Aromatic Hydrocarbons]] which results in decreased expression of CALM2 mRNA (PMID 29432896)
- [[Gasoline co-treated with the compound] results in increased abundance of [Particulate Matter co-treated with Polycyclic Aromatic Hydrocarbons]] which results in increased expression of CAMK2B mRNA (PMID 29432896)
- [[Gasoline co-treated with the compound] results in increased abundance of [Particulate Matter co-treated with Polycyclic Aromatic Hydrocarbons]] which results in decreased expression of CANX mRNA (PMID 29432896)
- Sodium Chloride inhibits the reaction [the compound results in increased expression of CAPN1 protein] (PMID 33516933)
- acanthoic acid inhibits the reaction [[the compound co-treated with Lipopolysaccharides] results in increased expression of CASP1 mRNA] (PMID 28964808)
- acanthoic acid inhibits the reaction [the compound results in increased expression of CASP1 mRNA] (PMID 28964808)
- acetovanillone inhibits the reaction [the compound results in increased expression of CASP1 protein modified form] (PMID 26079697)
- Acetylcysteine inhibits the reaction [the compound results in increased expression of CASP1 protein modified form] (PMID 26079697)
- [the compound co-treated with Lipopolysaccharides] results in increased expression of CASP1 mRNA (PMID 28964808)
- PRKAA1 protein promotes the reaction [acanthoic acid inhibits the reaction [the compound results in increased expression of CASP1 mRNA]] (PMID 28964808)
- pterostilbene inhibits the reaction [the compound results in increased expression of CASP1 protein] (PMID 34474091)
- RIPK3 protein inhibits the reaction [pterostilbene inhibits the reaction [the compound results in increased expression of CASP1 protein]] (PMID 34474091)
- Resveratrol inhibits the reaction [the compound results in increased activity of CASP12 protein] (PMID 24224909)
- Resveratrol inhibits the reaction [the compound results in increased expression of CASP12 protein modified form] (PMID 24224909)
- [[Gasoline co-treated with the compound] results in increased abundance of [Particulate Matter co-treated with Polycyclic Aromatic Hydrocarbons]] which results in decreased expression of CASP2 mRNA (PMID 29432896)
- 2-phenylacetylenesulfonamide inhibits the reaction [solanesol inhibits the reaction [the compound results in increased cleavage of CASP3 protein]] (PMID 25645596)
- the compound inhibits the reaction [[cupric chloride co-treated with di(2-picolyl)amine-3(bromoacetyl)coumarin] results in increased activity of CASP3 protein] (PMID 29803612)
- HBEGF protein inhibits the reaction [the compound results in increased activity of CASP3 protein] (PMID 19919524)
- IGF1 protein inhibits the reaction [the compound results in increased expression of CASP3 mRNA] (PMID 31226463)
- IGF1 protein inhibits the reaction [the compound results in increased expression of CASP3 protein] (PMID 31226463)
- NFE2L2 protein inhibits the reaction [the compound results in increased cleavage of and results in increased activity of CASP3 protein] (PMID 23994065)
- NFE2L2 protein inhibits the reaction [the compound results in increased expression of CASP3 protein modified form] (PMID 23994065)
- Resveratrol inhibits the reaction [the compound results in increased expression of CASP3 protein modified form] (PMID 24224909)
- rhoifolin inhibits the reaction [the compound results in increased expression of CASP3 protein] (PMID 35685625)
- S-Adenosylmethionine inhibits the reaction [the compound results in increased activity of CASP3 protein] (PMID 17869084)
- Silybin inhibits the reaction [the compound results in increased cleavage of CASP3 protein] (PMID 35158046)
- Sirolimus inhibits the reaction [the compound results in increased cleavage of CASP3 protein] (PMID 21410490)
- SLC8A3 protein inhibits the reaction [the compound results in increased cleavage of CASP3 protein] (PMID 33516933)
- Sodium Chloride inhibits the reaction [the compound results in increased cleavage of CASP3 protein] (PMID 33516933)
- solanesol inhibits the reaction [the compound results in increased cleavage of CASP3 protein] (PMID 25645596)
- solanesol promotes the reaction [2-tert-butylhydroquinone inhibits the reaction [the compound results in increased cleavage of CASP3 protein]] (PMID 25645596)
- tin protoporphyrin IX inhibits the reaction [solanesol inhibits the reaction [the compound results in increased cleavage of CASP3 protein]] (PMID 25645596)
- CAT protein inhibits the reaction [the compound promotes the reaction [sodium arsenite results in increased expression of PTGS2 mRNA]] (PMID 26220687)
- CAT protein inhibits the reaction [sodium arsenite promotes the reaction [the compound results in increased expression of PTGS2 mRNA]] (PMID 26220687)
- CAT protein results in decreased susceptibility to the compound (PMID 23733920)
- [the compound co-treated with Lead] results in decreased expression of and results in decreased activity of CAT protein (PMID 37142061)
- the compound results in decreased expression of and results in decreased activity of CAT protein (PMID 37142061)
- gamma-Aminobutyric Acid inhibits the reaction [the compound results in decreased activity of CAT protein] (PMID 28456544)
- NFE2L2 protein promotes the reaction [the compound results in increased expression of and results in increased activity of CAT protein] (PMID 23994065)
- NFE2L2 protein promotes the reaction [the compound results in increased expression of CAT mRNA] (PMID 23994065)
- pterostilbene inhibits the reaction [the compound results in decreased activity of CAT protein] (PMID 34474091)
- RIPK3 protein inhibits the reaction [pterostilbene inhibits the reaction [the compound results in decreased activity of CAT protein]] (PMID 34474091)
- Zanamivir inhibits the reaction [the compound results in decreased activity of CAT protein] (PMID 39988212)
- [[Gasoline co-treated with the compound] results in increased abundance of [Particulate Matter co-treated with Polycyclic Aromatic Hydrocarbons]] which results in increased expression of CCDC24 mRNA (PMID 29432896)
- CCDC63 gene SNP affects the susceptibility to the compound (PMID 35713687)
- the compound results in increased expression of and results in increased secretion of CCL2 protein (PMID 26014148)
- 3-methyladenine inhibits the reaction [pterostilbene inhibits the reaction [the compound results in increased expression of CCN1 protein]] (PMID 34405320)
- Ammonium Chloride inhibits the reaction [pterostilbene inhibits the reaction [the compound results in increased expression of CCN1 protein]] (PMID 34405320)
- CCN1 protein inhibits the reaction [pterostilbene inhibits the reaction [the compound results in increased expression of CDKN1A protein]] (PMID 34405320)
- CCN1 protein inhibits the reaction [pterostilbene inhibits the reaction [the compound results in increased expression of CDKN2A protein]] (PMID 34405320)
- CCN1 protein inhibits the reaction [pterostilbene inhibits the reaction [the compound results in increased expression of H2AX protein modified form]] (PMID 34405320)
- CCN1 protein inhibits the reaction [pterostilbene inhibits the reaction [the compound results in increased expression of HMGA1 protein]] (PMID 34405320)
- Chloroquine inhibits the reaction [pterostilbene inhibits the reaction [the compound results in increased expression of CCN1 protein]] (PMID 34405320)
- pterostilbene inhibits the reaction [the compound results in increased expression of CCN1 protein] (PMID 34405320)
- [[Gasoline co-treated with the compound] results in increased abundance of [Particulate Matter co-treated with Polycyclic Aromatic Hydrocarbons]] which results in decreased expression of CCN2 mRNA (PMID 29432896)
- 4-benzyl-2-methyl-1,2,4-thiadiazolidine-3,5-dione inhibits the reaction [the compound results in decreased expression of CCND2 mRNA] (PMID 21878650)
- [[Gasoline co-treated with the compound] results in increased abundance of [Particulate Matter co-treated with Polycyclic Aromatic Hydrocarbons]] which results in increased expression of CCND2 mRNA (PMID 29432896)
- Lithium inhibits the reaction [the compound results in decreased expression of CCND2 mRNA] (PMID 21878650)
- [the compound co-treated with Folic Acid] results in increased expression of CCNG2 mRNA (PMID 23378141)
- [[Gasoline co-treated with the compound] results in increased abundance of [Particulate Matter co-treated with Polycyclic Aromatic Hydrocarbons]] which results in decreased expression of CCNY mRNA (PMID 29432896)
- [the compound co-treated with Folic Acid] results in increased expression of CCS mRNA (PMID 23378141)
- [[Gasoline co-treated with the compound] results in increased abundance of [Particulate Matter co-treated with Polycyclic Aromatic Hydrocarbons]] which results in increased expression of CD74 mRNA (PMID 29432896)
- [the compound co-treated with Folic Acid] results in decreased expression of CDC25A mRNA (PMID 23378141)
- [the compound co-treated with Folic Acid] results in increased expression of CDH1 mRNA (PMID 23378141)
- [[Gasoline co-treated with the compound] results in increased abundance of [Particulate Matter co-treated with Polycyclic Aromatic Hydrocarbons]] which results in increased expression of CDH1 mRNA (PMID 29432896)
- [[Gasoline co-treated with the compound] results in increased abundance of [Particulate Matter co-treated with Polycyclic Aromatic Hydrocarbons]] which results in increased expression of CDH3 mRNA (PMID 29432896)
- jasplakinolide inhibits the reaction [the compound results in increased uptake of CDH5 protein] (PMID 22331491)
- [the compound co-treated with Folic Acid] results in increased expression of CDH9 mRNA (PMID 23378141)
- CDK20 gene SNP affects the susceptibility to the compound (PMID 18438686)
- [[Gasoline co-treated with the compound] results in increased abundance of [Particulate Matter co-treated with Polycyclic Aromatic Hydrocarbons]] which results in increased expression of CDKN1A mRNA (PMID 29432896)
- NFATC4 protein affects the reaction [the compound results in increased expression of CDKN1A mRNA] (PMID 34192554)
- NFATC4 protein affects the reaction [the compound results in increased expression of CDKN1A protein] (PMID 34192554)
- pterostilbene inhibits the reaction [the compound results in increased expression of CDKN1A protein] (PMID 34405320)
- SESN2 protein promotes the reaction [pterostilbene inhibits the reaction [the compound results in decreased expression of CDKN1A protein]] (PMID 34405320)
- NFATC4 protein affects the reaction [the compound results in increased expression of CDKN2A mRNA] (PMID 34192554)
- NFATC4 protein affects the reaction [the compound results in increased expression of CDKN2A protein] (PMID 34192554)
- pterostilbene inhibits the reaction [the compound results in increased expression of CDKN2A protein] (PMID 34405320)
- SESN2 protein promotes the reaction [pterostilbene inhibits the reaction [the compound results in decreased expression of CDKN2A protein]] (PMID 34405320)
- HECTD4 protein promotes the reaction [the compound results in increased expression of CEBPA mRNA] (PMID 35713687)
- [[Gasoline co-treated with the compound] results in increased abundance of [Particulate Matter co-treated with Polycyclic Aromatic Hydrocarbons]] which results in increased expression of CEBPD mRNA (PMID 29432896)
- [[Gasoline co-treated with the compound] results in increased abundance of [Particulate Matter co-treated with Polycyclic Aromatic Hydrocarbons]] which results in increased expression of CENPM mRNA (PMID 29432896)
- CES1 protein results in increased metabolism of [Cocaine co-treated with the compound] (PMID 12773168, 9311626)
- [[Gasoline co-treated with the compound] results in increased abundance of [Particulate Matter co-treated with Polycyclic Aromatic Hydrocarbons]] which results in decreased expression of CETN3 mRNA (PMID 29432896)
- [[Gasoline co-treated with the compound] results in increased abundance of [Particulate Matter co-treated with Polycyclic Aromatic Hydrocarbons]] which results in increased expression of CFAP251 mRNA (PMID 29432896)
- PER1 protein promotes the reaction [the compound results in increased expression of CFD mRNA] (PMID 24144995)
- [[Gasoline co-treated with the compound] results in increased abundance of [Particulate Matter co-treated with Polycyclic Aromatic Hydrocarbons]] which results in decreased expression of CGGBP1 mRNA (PMID 29432896)
- [[Gasoline co-treated with the compound] results in increased abundance of [Particulate Matter co-treated with Polycyclic Aromatic Hydrocarbons]] which results in increased expression of CHAC1 mRNA (PMID 29432896)
- [[Gasoline co-treated with the compound] results in increased abundance of [Particulate Matter co-treated with Polycyclic Aromatic Hydrocarbons]] which results in increased expression of CHCHD2P6 mRNA (PMID 29432896)
- [the compound co-treated with Folic Acid] results in decreased expression of CHRDL1 mRNA (PMID 23378141)
- [Folic Acid co-treated with the compound] results in increased expression of CHRNB4 mRNA (PMID 25566775)
- [[Gasoline co-treated with the compound] results in increased abundance of [Particulate Matter co-treated with Polycyclic Aromatic Hydrocarbons]] which results in decreased expression of CHST15 mRNA (PMID 29432896)
- [[Gasoline co-treated with the compound] results in increased abundance of [Particulate Matter co-treated with Polycyclic Aromatic Hydrocarbons]] which results in increased expression of CIRBP mRNA (PMID 29432896)
- [[Gasoline co-treated with the compound] results in increased abundance of [Particulate Matter co-treated with Polycyclic Aromatic Hydrocarbons]] which results in increased expression of CKMT1A mRNA (PMID 29432896)
- [[Gasoline co-treated with the compound] results in increased abundance of [Particulate Matter co-treated with Polycyclic Aromatic Hydrocarbons]] which results in decreased expression of CKS2 mRNA (PMID 29432896)
- [[Gasoline co-treated with the compound] results in increased abundance of [Particulate Matter co-treated with Polycyclic Aromatic Hydrocarbons]] which results in increased expression of CLDN1 mRNA (PMID 29432896)
- the compound results in decreased expression of and affects the localization of CLDN4 protein (PMID 28412402)
- Flavonoids inhibits the reaction [the compound affects the localization of CLDN4 protein] (PMID 28412402)
- Flavonoids inhibits the reaction [the compound results in decreased expression of and affects the localization of CLDN4 protein] (PMID 28412402)
- Plant Extracts inhibits the reaction [the compound results in decreased expression of and affects the localization of CLDN4 protein] (PMID 28412402)
- [[Gasoline co-treated with the compound] results in increased abundance of [Particulate Matter co-treated with Polycyclic Aromatic Hydrocarbons]] which results in increased expression of CLDN7 mRNA (PMID 29432896)
- [[Gasoline co-treated with the compound] results in increased abundance of [Particulate Matter co-treated with Polycyclic Aromatic Hydrocarbons]] which results in increased expression of CMIP mRNA (PMID 29432896)
- [[Gasoline co-treated with the compound] results in increased abundance of [Particulate Matter co-treated with Polycyclic Aromatic Hydrocarbons]] which results in increased expression of CMTM3 mRNA (PMID 29432896)
- [the compound co-treated with AM6545] results in increased expression of CNR1 protein (PMID 39251147)
- [the compound co-treated with SR 144528] results in increased expression of CNR1 protein (PMID 39251147)
- [the compound co-treated with AM6545] results in increased expression of CNR2 protein (PMID 39251147)
- [the compound co-treated with SR 144528] results in increased expression of CNR2 protein (PMID 39251147)
- [[Gasoline co-treated with the compound] results in increased abundance of [Particulate Matter co-treated with Polycyclic Aromatic Hydrocarbons]] which results in increased expression of COL17A1 mRNA (PMID 29432896)
- the compound inhibits the reaction [sodium arsenite results in increased expression of COL1A2 mRNA] (PMID 18182400)
- [[Gasoline co-treated with the compound] results in increased abundance of [Particulate Matter co-treated with Polycyclic Aromatic Hydrocarbons]] which results in increased expression of COL7A1 mRNA (PMID 29432896)
- [[Gasoline co-treated with the compound] results in increased abundance of [Particulate Matter co-treated with Polycyclic Aromatic Hydrocarbons]] which results in decreased expression of COL8A1 mRNA (PMID 29432896)
- [[Gasoline co-treated with the compound] results in increased abundance of [Particulate Matter co-treated with Polycyclic Aromatic Hydrocarbons]] which results in decreased expression of COPS3 mRNA (PMID 29432896)
- [[Gasoline co-treated with the compound] results in increased abundance of [Particulate Matter co-treated with Polycyclic Aromatic Hydrocarbons]] which results in decreased expression of COQ5 mRNA (PMID 29432896)
- [[Gasoline co-treated with the compound] results in increased abundance of [Particulate Matter co-treated with Polycyclic Aromatic Hydrocarbons]] which results in decreased expression of COX10 mRNA (PMID 29432896)
- [[Gasoline co-treated with the compound] results in increased abundance of [Particulate Matter co-treated with Polycyclic Aromatic Hydrocarbons]] which results in decreased expression of CPA4 mRNA (PMID 29432896)
- [[Gasoline co-treated with the compound] results in increased abundance of [Particulate Matter co-treated with Polycyclic Aromatic Hydrocarbons]] which results in decreased expression of CPD mRNA (PMID 29432896)
- 3-(3,4-dimethoxyphenyl)propenoic acid inhibits the reaction [the compound results in decreased expression of CPT1A mRNA] (PMID 29940154)
- [artenimol co-treated with NR1H4 protein] inhibits the reaction [the compound results in decreased expression of CPT1A mRNA] (PMID 27939985)
- [artenimol co-treated with NR1H4 protein] inhibits the reaction [the compound results in decreased expression of CPT1A protein] (PMID 27939985)

Compound: Ethanol (MeSH D000431)
